Organism: Mus musculus

Ligands in cell-cell communication lists:
- Il2 (Interleukin-2): listed by CellChatDB v2, LIANA mouse consensus; IL2 signalling; secreted signaling; KEGG: mmu04060

Receptor: Il2rb+Il2rg